Transcriptome changes in stages of non-alcoholic fatty liver disease
Transcriptome changes in stages of non-alcoholic fatty liver disease. Jihad Aljabban, et al. World J Hepatol. 2022 Jul 27;14(7):1382-1397. PMC9376779, F4

Ingenuity Pathway Analysis of beta-estradiol signaling in non-alcoholic steatohepatitis. Genes are implicated in several potential disease processes including the metabolism, cancer development, bile acid synthesis, and cell survival. Legend illustrates relationship between genes. See Figure 2 legend for identification of shapes. Figure generated using Ingenuity Pathway Analysis.

Text mining of the figure suggests these Homo sapiens genes: ESR2, FOS, FNDC5, IP6K3, CRYAA, NAMPT, KLF6, STAT5B, MYC, PEG10, RASD1
